benzoate biosynthesis I (CoA-dependent, β-oxidative)

Source: MetaCyc pathway diagram

Identifier: PWY-6443

Processes:
1. phe => trans-cinnamate + ammonium
   catalysed by: phenylalanine ammonia-lyase; EncP; phenylalanine/tyrosine ammonia-lyase; PAL1
2. trans-cinnamate + ATP + coenzyme A => AMP + (E)-cinnamoyl-CoA + diphosphate
   catalysed by: cinnamate:CoA ligase [peroxisome]; EncH; cinnamate:CoA ligase [peroxisome] (needs or is activated by K+ [peroxisome], Mg2+ [peroxisome]) (inhibited by Cu2+ [peroxisome]); cinnamate:CoA ligase
3. H2O + (E)-cinnamoyl-CoA => 3-hydroxy-3-phenylpropanoyl-CoA
   catalysed by: cinnamoyl-CoA lyase / cinnamoyl-CoA hydratase; EncI
4. NADP+ + 3-hydroxy-3-phenylpropanoyl-CoA => 3-oxo-3-phenylpropanoyl-CoA + NADPH + H+
5. coenzyme A + 3-oxo-3-phenylpropanoyl-CoA => benzoyl-CoA + acetyl-CoA
   catalysed by: EncJ; FadA; 3-ketoacyl-CoA thiolase [peroxisome]
6. benzoyl-CoA + H2O => H+ + benzoate + coenzyme A
   catalysed by: benzoyl-coA thioesterase; DHNA-CoA thioesterase [peroxisome]
7. benzoate + ATP + coenzyme A => benzoyl-CoA + diphosphate + AMP
   catalysed by: HbaA; 3-hydroxybenzoate-CoA ligase / benzoate-CoA ligase; benzoate-CoA ligase; benzoate-CoA ligase (anaerobic); benzoate-CoA ligase (aerobic); BadA (needs or is activated by Mg2+) (inhibited by benzoyl-CoA)
8. benzoyl-CoA + benzyl alcohol => benzylbenzoate + coenzyme A
   catalysed by: benzoyl-CoA:alcohol benzoyltransferase; benzoyl-coenzyme A:benzyl alcohol benzoyltransferase (inhibited by Mg2+, Zn2+, Ca2+, Co2+, Cu2+); benzoyl-CoA:benzyl alcohol/phenylethanol benzoyltransferase
9. H+ + benzoate + benzyl alcohol => benzylbenzoate + H2O
